Organism: Homo sapiens

Regulation collected from pathway and interaction resources:
1. Binding partners, no direction known: STRAP [HPRD, SPIKE; PMID 16169070]

Intercellular roles and location: intracellular

Target: MTRES1
Identifier: Q9P0P8
Protein name: Mitochondrial transcription rescue factor 1